LINC03124 (Homo sapiens): relations recorded in Comparative Toxicogenomics Database

LINC03124 is affected by Arsenic [PMID 18414638]; aflatoxin B1 [PMID 27153756]; cyclosporin A [PMID 27989131]; entinostat [PMID 26272509]; folic acid [PMID 21867686]; gold molecular entity [PMID 34973136]; hydroquinone [PMID 31256213]; mercury dibromide [PMID 26272509]; panobinostat [PMID 26272509]; paraoxon [PMID 24413757]; phenylmercury acetate [PMID 26272509]; sodium arsenite [PMID 29301061]; titanium dioxide [PMID 34973136]; valproic acid [PMID 28001369].